Tricarboxylic acid cycle in Prochlorococcus marinus (strain NATL2A)

Class: Carbohydrate metabolism

Sub-pathway: oxaloacetate from (S)-malate (quinone route)
Step 1 of 1: Probable malate:quinone oxidoreductase, gene mqo (PMN2A_1753), UniProt Q46GZ7, EC 1.1.5.4
  (S)-malate + a quinone = a quinol + oxaloacetate [RHEA:46012]
  Cofactors: FAD
  Evidence for the pathway: by sequence model
